asaronaldehyde
Homo sapiens, Comparative Toxicogenomics Database, MeSH C449741

Interactions in context:
- asaronaldehyde inhibits the reaction [HMGB1 protein results in increased expression of PTGS2 protein] (PMID 34755645)
- asaronaldehyde inhibits the reaction [HMGB1 protein results in increased phosphorylation of MAPK1 protein] (PMID 34755645)
- asaronaldehyde inhibits the reaction [HMGB1 protein results in increased phosphorylation of MAPK3 protein] (PMID 34755645)
